# OPA1
Organism: Homo sapiens
Identifier: O60313
Protein name: Dynamin-like GTPase OPA1, mitochondrial

Regulation collected from pathway and interaction resources:
- OMA1 (Metalloendopeptidase OMA1, mitochondrial) activates OPA1 [KEGG, SIGNOR; PMID 29748581]
- YME1L1 (ATP-dependent zinc metalloprotease YME1L1) activates OPA1 [SIGNOR; PMID 29748581]
- Signalling regulators without a cited paper, each activates OPA1: DAB1 [KEGG]
- Binding partners, no direction known: BNIP3 [IntAct, Lit-BM-17; PMID 20436456]

Intercellular roles and location: intracellular, peripheral, transmembrane